Possible Homo sapiens genes, matched automatically to the figure's text: GGT6, GGT1, GGT5, CFTR, GLRX3, GLRX2, HAGHL, PTGDS, PTGES, RBP1, HRAS, EGFR

Caption: Glutathionine (GSH) redox network. A partial list of GSH-dependent proteins illustrates the need for research to understand the integrated function of these redox systems. 1) GSH is synthesized by a two-step pathway in which abundance of two enzymes, glutamate cysteine ligase (GSH0, GSH1) and GSH synthetase (GSHB), determine synthesis rate (). GSH is degraded by γ-glutamyltransferase (GGT) at the surface of the brush border of the kidney, small intestine, and a number of other tissues, and probably also in the cisternae of the secretory pathway (). 2) GSH is transported out of cells by several multidrug resistance proteins (MRP) (). The chloride channel, which is mutated in cystic fibrosis (CFTR), also transports GSH (), and GSH is transported into mitochondria by the dicarboxylate carrier (DIC) and a monocarboxylate carrier (OGCP) (). GSH is transported into the cisternae of the endoplasmic reticulum (), but the molecular nature of the transporter is not known. 3) GSH is used by a number of GSH transferases (GST), which include microsomal and nonmicrosomal locations, to modify electrophilic chemicals (). These are thought to largely function in detoxification, but some also act on biosynthetic intermediates for prostaglandins and leukotrienes. A fraction of GSH is present as S-nitroso-GSH, a transnitrosylating agent generated from nitric oxide or its metabolites (). 4) GSH functions in metabolism as a coenzyme for formaldehyde dehydrogenase, glyoxylase, and other metabolic reactions (, ). In these reactions, GSH is cyclically removed by one reaction and regenerated in a second reaction. 5) Several thiol transferases, also known as glutaredoxins, catalyze introduction and removal of GSH (, ). 5a) Several proteins are regulated by GS-ylation, and many others undergo GS-ylation under oxidative stress conditions (, ). 6) GSH is used as a reductant for selenium-dependent GSH peroxidases (GPX) and selenium-independent peroxiredoxin-6 (PRX6) and some GSH transferases (GST). 6a) The product of these oxidative reactions, GSSG, is reduced back to GSH by GSSG reductase (GSHR) in most tissues. In sperm, thioredoxin reductase-3 (TRXR3) has activity toward both Trx and GSH. The proteins included in this figure are present in multiple cellular compartments and are differentially expressed in cells so that development of functional maps will require tissue-specific measurements of individual reaction rates. Protein designations and common names are from the UniProtKB/Swiss-Prot database. Abbreviations are as follows: GSH0, Glu-Cys ligase, regulatory; GSH1, Glu-Cys ligase, catalytic; GSHB, GSH synthetase; GGT1,4, 5, 6, γ-glutamyltransferase; DIC, mitochondrial dicarboxylate carrier (SLC25A10); OGCP, mitochondrial 2-oxoglutarate/malate carrier; CFTR, cystic fibrosis transmembrane conductance protein; MRP, multidrug resistance-associated protein; MRP2, canalicular multispecific organic anion transporter 1; GST, GSH transferase; ADHX, alcohol dehydrogenase class-3; ESTD, S-formyl-GSH hydrolase; GLO2, Glyoxalase II; HAGHL, hydroxyacylGSH hydrolase-like; LGUL, lactoylGSH lyase; MAAI , maleylacetoacetate isomerase; PTGD2, GSH-requiring prostaglandin D synthase; PTGDS, prostaglandin-H2 D-isomerase; PTGES, prostaglandin E synthase; RBP1, RalA-binding protein 1 (RalBP1); GLRX, glutaredoxin and glutaredoxin-related proteins; YD286, glutaredoxin-like protein; GPX, GSH peroxidase; GSHR, GSSG reductase; TRXR3, thioredoxin reductase 3.
Paper: Radical-free biology of oxidative stress. Dean P. Jones. Am J Physiol Cell Physiol. 2008 Oct;295(4):C849-C868. PMC2575825, Fig. 4
Pathway figure: Glutathionine (GSH) redox network
